# Dynamin-2 (gene DNM2, UniProt A6H7I5, BMDBP00170)

Organism: Bos taurus
Type: enzyme
EC: 3.6.5.5
General function: Involved in GTP binding
Specific function: Microtubule-associated force-producing protein involved in producing microtubule bundles and able to bind and hydrolyze GTP. Plays a role in the regulation of neuron morphology, axon growth and formation of neuronal growth cones (By similarity). Plays an important role in vesicular trafficking processes, in particular endocytosis. Involved in cytokinesis. Regulates maturation of apoptotic cell corpse-containing phagosomes by recruiting PIK3C3 to the phagosome membrane.

## Associated metabolites
Phosphate